Organism: Homo sapiens
Source: CollecTRI2 (part 2 of 2)
Regulator class: DNA-binding transcription factor
Content: signed links from curated resources and from text mining of abstracts (ExTRI2); counts in brackets are statements of an increase or a decrease

Activated targets, continued:
- ICAM1: ExTRI2, HTRI, TRRUST, TFactS, DoRothEA_A (36 up, 1 down); PMID 7957928, 12651068, 9888295, 9990314, 22951020, 19122651, 12759242, 19935876 and 30 more
- PMAIP1: ExTRI2 (2 up, 0 down); PMID 14602726, 22838736
- ISYNA1: ExTRI2 (7 up, 1 down); PMID 27134082, 30337926, 18625301, 33070080, 28286378, 20812906, 35261897, 31399282
- IRF2: DoRothEA_A; PMID 22951020, 17558387
- NMI: ExTRI2, DoRothEA_A (2 up, 0 down); PMID 22951020, 21067885
- SIGLEC15: ExTRI2; PMID 35769818
- VPS33B: DoRothEA_A; PMID 22951020
- JAK2: ExTRI2, TRRUST, DoRothEA_A (2 up, 1 down); PMID 21239533, 24037089
- LINC01123: ExTRI2 (3 up, 0 down); PMID 32401659, 36927255
- CASP1: ExTRI2 (12 up, 0 down); PMID 36822457, 10744676, 30779746, 16878149, 9271410, 12680251, 21658727, 28691428 and 3 more
- BRD8: DoRothEA_A; PMID 22951020
- LGALS1: ExTRI2; PMID 12660229
- FGL2: ExTRI2; PMID 16709865
- DIMT1: DoRothEA_A; PMID 22951020
- APOBEC3G: ExTRI2 (2 up, 0 down); PMID 16982890
- SAMHD1: ExTRI2 (3 up, 0 down); PMID 26397446, 37213666
- ASCL1: ExTRI2; PMID 29367763, 33636226
- TRIM14: ExTRI2 (2 up, 0 down); PMID 30150992
- LCN2: ExTRI2, TRRUST, NTNU Curated (6 up, 0 down); PMID 24391115, 24049731, 28026019, 31017981
- CD40LG: TRRUST; PMID 12855573
- S100A7: ExTRI2; PMID 33452236
- IL18BP: ExTRI2, NTNU Curated, DoRothEA_A (3 up, 0 down); PMID 19046253, 23873689
- TREX1: ExTRI2 (3 up, 0 down); PMID 21239708, 24598055
- SETDB2: ExTRI2; PMID 26709698
- TLR6: ExTRI2 (2 up, 0 down); PMID 32544092
- ASS1: ExTRI2; PMID 35016033
- ACKR3: ExTRI2 (3 up, 0 down); PMID 36179603
- FGF2: ExTRI2, TRRUST, DoRothEA_A (5 up, 6 down); PMID 23086340, 11971185, 23553658
- KPNA1: ExTRI2; PMID 28455446
- HSPB1: ExTRI2, GEREDB, DoRothEA_A (6 up, 0 down); PMID 12917439, 20624457
- IGFLR1: DoRothEA_A; PMID 22951020, 19122651
- SPP1: ExTRI2; PMID 33047155, 19670379
- TEK: ExTRI2; PMID 23086340
- IFI6: TFactS, DoRothEA_A; PMID 3359997
- TOX: ExTRI2 (2 up, 0 down); PMID 35713502
- IL18: ExTRI2; PMID 33087357
- TLR8: ExTRI2 (5 up, 0 down); PMID 28039018, 20829351, 37199563
- LAG3: ExTRI2 (2 up, 0 down); PMID 38026700
- CLDN1: ExTRI2; PMID 33842586
- ACTA2: ExTRI2 (4 up, 0 down); PMID 28881584
- BCL2L11: ExTRI2 (4 up, 0 down); PMID 21937453, 24407239, 21949815, 25576519
- CD14: ExTRI2, GEREDB (4 up, 0 down); PMID 15944287, 27191968
- TINCR: ExTRI2; PMID 36725842
- PSMB8 (proteasome 20S subunit beta 8): ExTRI2; PMID 32331228
- B3GAT1: ExTRI2; PMID 29111217
- ITGAD (integrin subunit alpha D): ExTRI2; PMID 32820830
- CXADR (CXADR cell adhesion molecule): ExTRI2; PMID 18329552
- APOE: ExTRI2, DoRothEA_A (2 up, 0 down); PMID 21372127
- IDO1: ExTRI2, TFactS, NTNU Curated, DoRothEA_A (52 up, 5 down); PMID 9731757, 7553221, 8663541, 19928918, 25340519, 35150740, 23942267, 32444775 and 46 more
- XDH: ExTRI2; PMID 35154100
- ANAPC2: ExTRI2; PMID 22262126
- SLC25A6: ExTRI2; PMID 14746803
- ARSA: ExTRI2 (3 up, 0 down); PMID 29772233
- PRDX6: ExTRI2; PMID 35929062
- DEFB4A: ExTRI2, GEREDB (8 up, 1 down); PMID 17928537, 35537286, 17617590, 25312644, 18556347, 18389480
- CPT1A: ExTRI2; PMID 35840326
- SLC9A3: ExTRI2; PMID 33536944
- TAPBP (TAP binding protein): ExTRI2 (2 up, 0 down); PMID 32887413, 17503042
- ITGB3: ExTRI2; PMID 32820830
- CDKN1B (cyclin dependent kinase inhibitor 1B): ExTRI2, GEREDB, NTNU Curated (10 up, 0 down); PMID 18941537, 20407011, 20738848, 12637327, 21084836, 19502801
- LINC00467: ExTRI2 (3 up, 0 down); PMID 31027730
- DUOXA2: ExTRI2 (2 up, 0 down); PMID 21321110, 31548328
- IFNA1: ExTRI2, TRRUST, CytReg, NTNU Curated, DoRothEA_A (9 up, 2 down); PMID 18616672, 17050680, 17374731, 11244574, 34524541, 8755534, 33882442, 20627394 and 4 more
- DDX3X: ExTRI2; PMID 35692100
- IFNL1: ExTRI2; PMID 26869670
- STAT5A: ExTRI2 (2 up, 0 down); PMID 27987139, 15356135
- PTPRO: ExTRI2; PMID 32581055
- IL31RA: ExTRI2; PMID 22539792
- CHAT: ExTRI2, TRRUST, GEREDB; PMID 12425940
- XAF1: ExTRI2, TRRUST, GOA, GEREDB (7 up, 0 down); PMID 18035482, 33734579, 36394357, 37215993, 36584854
- CYBB: ExTRI2 (3 up, 0 down); PMID 11781315, 29388693, 25086905
- CXCL10: ExTRI2, TRRUST, TFactS, CytReg, GEREDB, NTNU Curated, DoRothEA_A (124 up, 4 down); PMID 22022583, 19479051, 23153456, 25199798, 20833730, 28262979, 19136629, 12754213 and 99 more
- CASP8: ExTRI2, NTNU Curated (12 up, 1 down); PMID 17565448, 27987139, 11948413, 16886176
- HSP90B2P: ExTRI2; PMID 10440232
- EPOR: ExTRI2; PMID 11756159
- MIRLET7I: ExTRI2 (3 up, 0 down); PMID 33239422
- CREM: DoRothEA_A; PMID 22951020
- IL17A: ExTRI2, CytReg (7 up, 5 down); PMID 24408967, 22210911, 19670379, 25545325, 32191634, 21376308, 26255980, 20974984 and 2 more
- EDEM2: DoRothEA_A; PMID 22951020, 19122651
- CXCL9: ExTRI2, TFactS, CytReg, DoRothEA_A (43 up, 1 down); PMID 12403783, 19136629, 9680354, 20585034, 16709871, 36566226, 31237385, 9786931 and 34 more
- MLKL: ExTRI2 (4 up, 0 down); PMID 37415332, 27756058, 30521981, 27760053
- ALOX15: ExTRI2 (5 up, 0 down); PMID 12748293, 16951338, 14757756, 26174325, 23124025
- MCL1: ExTRI2, GEREDB, DoRothEA_A (5 up, 0 down); PMID 19609277, 16799645, 34685622, 35879405, 20624457, 22838736, 17880940
- MED16: DoRothEA_A; PMID 22951020
- CLDN2: ExTRI2 (2 up, 0 down); PMID 28804910
- NAMPT: ExTRI2 (4 up, 0 down); PMID 33976173, 36900204, 30886604
- MIAT: ExTRI2; PMID 30967527
- IL12A: ExTRI2, SIGNOR, CytReg, DoRothEA_A (5 up, 2 down); PMID 19029990, 19164128, 20709027, 22306691, 20692533, 21987655, 26059829
- CTSV: ExTRI2; PMID 28631302
- ANXA2: ExTRI2; PMID 21928315
- IFNG: ExTRI2, TRRUST, TFactS, CytReg, DoRothEA_A (42 up, 11 down); PMID 13678429, 15055356, 18616672, 16195385, 20004484, 12759422, 26170288, 12242445 and 51 more
- SNX10: ExTRI2; PMID 36459790
- CCL3: ExTRI2, TRRUST, CytReg, DoRothEA_A (5 up, 3 down); PMID 16628196, 36630565, 23431040, 27258786, 26003840
- RC3H1: ExTRI2, NTNU Curated (2 up, 0 down); PMID 25062971
- DDIT3: ExTRI2; PMID 33893593
- PPIP5K2: DoRothEA_A; PMID 22951020
- DCLRE1C: DoRothEA_A; PMID 22951020
- SH2B3: ExTRI2; PMID 33937225
- GZMB: ExTRI2 (2 up, 1 down); PMID 23300570, 23933255, 16034109
- STK11: ExTRI2; PMID 37807064
- PTPN6: ExTRI2; PMID 18331586
- IL20: ExTRI2; PMID 33403505
- MGMT: ExTRI2 (3 up, 0 down); PMID 34544433
- ATF3: ExTRI2 (2 up, 0 down); PMID 20600850, 19647793
- ENDOU: ExTRI2; PMID 12645529
- INO80: DoRothEA_A; PMID 22951020
- TRIP6: ExTRI2, NTNU Curated; PMID 16380218, 19259951
- BST2: ExTRI2, DoRothEA_A (4 up, 0 down); PMID 19122651, 31957537, 36929425, 26311886
- BACE1: ExTRI2, NTNU Curated (14 up, 1 down); PMID 17091494, 19508864, 31063584, 36427805, 30382187
- SLC2A1: ExTRI2; PMID 35840326
- STAT2: ExTRI2, TRRUST, DoRothEA_A (11 up, 2 down); PMID 16918696, 19122651, 25588716, 25049377, 26592235, 12610111, 15356135, 21056555 and 2 more
- PFKFB3: ExTRI2; PMID 36510278
- CALM2: ExTRI2; PMID 26350442
- CSF1R: ExTRI2 (3 up, 0 down); PMID 37022164, 33819288
- CITED1: ExTRI2; PMID 36594555
- IL21: ExTRI2, TFactS, CytReg (5 up, 0 down); PMID 15178704, 26170288, 24973819
- OAS3: ExTRI2, DoRothEA_A; PMID 35934228
- RIGI: ExTRI2 (9 up, 2 down); PMID 29348488, 27662626, 20926691, 17508007, 35997714, 21224412, 35044570, 31992798 and 4 more
- CD74: ExTRI2; PMID 37818353
- PLAT: ExTRI2; PMID 26704613, 18345012
- IFNB1: ExTRI2, TRRUST, CytReg, DoRothEA_A (17 up, 3 down); PMID 19096445, 17374731, 18209032, 20035788, 34524541, 15226272, 26869670, 30348900 and 9 more
- IL6ST: TFactS, DoRothEA_A (2 up, 0 down); PMID 9169475
- TRPM7 (transient receptor potential cation channel subfamily M member 7): ExTRI2 (2 up, 0 down); PMID 35642851
- PLAUR: ExTRI2; PMID 9353320
- S1PR1: ExTRI2 (4 up, 0 down); PMID 32006593
- CCR1: TRRUST, DoRothEA_A (2 up, 0 down); PMID 16628196
- COPS5: ExTRI2, NTNU Curated (5 up, 0 down); PMID 21935931
- FGFR1: ExTRI2; PMID 15073186
- FOXP3 (forkhead box P3): ExTRI2, TRRUST, GEREDB, NTNU Curated, DoRothEA_A (5 up, 1 down); PMID 19124747, 36044789, 24725474, 31801817, 21893603
- EGFR: ExTRI2, TRRUST, TFactS, DoRothEA_A (3 up, 1 down); PMID 10558875, 22693070, 35306855, 28776259, 30250119
- ZFP36: ExTRI2, GEREDB (4 up, 0 down); PMID 16514065, 19586683
- TLR2: ExTRI2 (4 up, 0 down); PMID 37863662, 32544092
- ZNF655: DoRothEA_A; PMID 22951020
- APP: ExTRI2, TRRUST, GEREDB, DoRothEA_A (2 up, 0 down); PMID 9841227, 19508864, 30382187
- ADAMTS4: ExTRI2, GEREDB; PMID 17208315
- HGF (hepatocyte growth factor): ExTRI2; PMID 30692524
- MEOX2: ExTRI2 (2 up, 0 down); PMID 34224325
- AKT1: ExTRI2 (4 up, 3 down); PMID 26673664, 28322462, 32642677, 12439288, 19889125, 27406916, 30286793

Repressed targets (166):
- ABCA1: ExTRI2, GEREDB (2 up, 5 down); PMID 12006410, 23686490, 34233703, 18789440
- ITGB1: ExTRI2, NTNU Curated (0 up, 2 down); PMID 22589541
- IFNAR1: ExTRI2; PMID 26969675
- ARG1 (arginase 1): ExTRI2; PMID 14977926
- NFKBIZ: ExTRI2 (0 up, 3 down); PMID 35537286
- ZNF367: DoRothEA_A
- TLR4: ExTRI2 (2 up, 1 down); PMID 32544092, 17785783
- CEBPA (CCAAT enhancer binding protein alpha): ExTRI2; PMID 27424923
- IGF1R (insulin like growth factor 1 receptor): ExTRI2 (0 up, 2 down); PMID 15055356
- LPL: ExTRI2, NTNU Curated; PMID 12859963
- CCL4: ExTRI2 (1 up, 1 down); PMID 37996458, 23431040
- MICA: ExTRI2; PMID 19089914
- MEF2A: ExTRI2; PMID 20956996
- PDGFRB (platelet derived growth factor receptor beta): ExTRI2; PMID 28924035
- S100A8: ExTRI2; PMID 25079358
- CCL27: ExTRI2; PMID 24710735
- CDC7: DoRothEA_A
- IVL: ExTRI2, TRRUST, NTNU Curated (6 up, 1 down); PMID 10585866
- PPARG: ExTRI2, NTNU Curated (0 up, 7 down); PMID 15339920, 11554754, 29739101, 22558273, 27424923, 12859963, 18790715
- PLAU: ExTRI2, DoRothEA_A; PMID 18381451
- SLC9A1: ExTRI2 (0 up, 2 down); PMID 15723092, 16174516
- SNAI1: ExTRI2; PMID 24274066
- SKP2: ExTRI2, NTNU Curated (0 up, 6 down); PMID 20407011
- SMAD2: ExTRI2; PMID 29367763, 29751820
- HAS2: ExTRI2 (1 up, 1 down); PMID 31385362, 37156839
- MYC: ExTRI2, DoRothEA_A (3 up, 8 down); PMID 12637327, 25613616, 16367922, 36155135, 25267067, 11843291, 17981761, 21530537 and 4 more
- CD276: ExTRI2 (1 up, 1 down); PMID 36203966, 35515130, 31382461
- SPIC (Spi-C transcription factor): ExTRI2; PMID 32610126
- TJP1 (tight junction protein 1): ExTRI2; PMID 18003888
- TIMP3: ExTRI2, NTNU Curated (0 up, 2 down); PMID 23078099
- NEUROG2: ExTRI2 (1 up, 2 down); PMID 26325468, 33636226
- CXCL6: ExTRI2; PMID 17200147, 23644631
- CCN2: ExTRI2, NTNU Curated (1 up, 5 down); PMID 17116388, 22814105, 22180355, 21816755
- S100A9: ExTRI2; PMID 25079358
- CFLAR: ExTRI2; PMID 17513603
- BECN1: ExTRI2 (1 up, 2 down); PMID 23242206, 26673664, 21447043
- ADGRE5: ExTRI2; PMID 28358422
- CDK2: ExTRI2 (0 up, 2 down); PMID 26617467
- SLC3A2: ExTRI2; PMID 37286044
- IL23A (interleukin 23 subunit alpha): ExTRI2 (0 up, 3 down); PMID 28576981, 16159623, 26059829
- CFTR: ExTRI2, TRRUST, GEREDB, DoRothEA_A (3 up, 3 down); PMID 19061877, 16051699
- SLC8A1: ExTRI2; PMID 25648899
- DCSTAMP: ExTRI2 (0 up, 2 down); PMID 22865856
- MAPK1: ExTRI2; PMID 26190522
- STAT3: ExTRI2, TRRUST, DoRothEA_A (5 up, 14 down); PMID 22693070, 17558387, 19122651, 28154246, 30555257, 26673664, 22838736, 36923955 and 13 more
- DUSP1: ExTRI2; PMID 25858560
- IL12RB1: ExTRI2, DoRothEA_A; PMID 36636848
- USP18: ExTRI2 (1 up, 1 down); PMID 17508007, 29040650
- CCL20 (C-C motif chemokine ligand 20): ExTRI2 (1 up, 1 down); PMID 28977795, 16046307
- GLO1: ExTRI2; PMID 28903386
- MMP3: ExTRI2 (1 up, 1 down); PMID 31977264, 28819304, 33403505
- SCARB1: ExTRI2, TRRUST, GEREDB, DoRothEA_A (0 up, 4 down); PMID 17998316
- APC: ExTRI2 (0 up, 3 down); PMID 35022996
- OCSTAMP: ExTRI2; PMID 22865856
- ZEB2: ExTRI2; PMID 31123503
- GPX4 (glutathione peroxidase 4): ExTRI2 (0 up, 2 down); PMID 37286044, 34741776
- CLCA1: ExTRI2; PMID 16159623
- SNAI2: ExTRI2 (0 up, 6 down); PMID 27486982, 31123503
- PDCD4: ExTRI2; PMID 27913706
- GRIN2B (glutamate ionotropic receptor NMDA type subunit 2B): ExTRI2; PMID 31085626
- CD22 (CD22 molecule): ExTRI2, TRRUST, GEREDB (2 up, 1 down); PMID 12855573
- SMAD6 (SMAD family member 6): ExTRI2; PMID 32515653
- TNFRSF10B: ExTRI2 (2 up, 1 down); PMID 21887462, 11139340
- SLC7A11: ExTRI2 (1 up, 1 down); PMID 37451475, 34741776
- NQO1: ExTRI2; PMID 34083537
- AQP1: ExTRI2; PMID 25793528
- MDM2: ExTRI2, GEREDB, NTNU Curated (1 up, 4 down); PMID 14602726, 15217838
- NFKBIA: ExTRI2; PMID 30848408
- CYP1B1: ExTRI2 (1 up, 1 down); PMID 25315223
- IL33: ExTRI2 (4 up, 4 down); PMID 28576981, 24619410, 26986625, 25129514, 23764374, 37002214
- AQP3: ExTRI2 (0 up, 3 down); PMID 30090948
- XIAP: ExTRI2; PMID 19273093
- IGF1: ExTRI2, DoRothEA_A (1 up, 2 down); PMID 14500651, 22649549, 25205818
- HES1: ExTRI2; PMID 26617467
- NFE2L2 (NFE2 like bZIP transcription factor 2): ExTRI2; PMID 26827637
- MIR27A: ExTRI2; PMID 26700765
- CDKN2B-AS1: ExTRI2; PMID 21307941
- ERBB2: ExTRI2 (0 up, 3 down); PMID 10919667, 24693969
- GRIN1: ExTRI2 (0 up, 2 down); PMID 31085626, 34113246
- MVP (major vault protein): ExTRI2, TRRUST, TFactS, DoRothEA_A (3 up, 1 down); PMID 16418217
- GADD45A: ExTRI2 (1 up, 1 down); PMID 24894488, 22262126
- CDKN2B: ExTRI2; PMID 21307941
- MMP2: ExTRI2 (1 up, 1 down); PMID 10906175, 11971185, 36232937
- PDGFA: ExTRI2 (1 up, 1 down); PMID 16951379
- CLDN10: ExTRI2; PMID 38058154
- RPS24: DoRothEA_A
- NR1H3: ExTRI2 (1 up, 3 down); PMID 18789440, 28798155, 27406916
- GRIN2A: ExTRI2; PMID 31085626
- CXCL3: ExTRI2 (2 up, 4 down); PMID 32093731, 29147627, 30348900, 32522833, 28989066, 18641358, 18292557
- IL4: ExTRI2, GEREDB (2 up, 4 down); PMID 19587017, 14977926, 21796702, 12811839
- GPNMB: ExTRI2; PMID 32188902
- PPARGC1A: ExTRI2 (0 up, 2 down); PMID 26689548
- STAT4: ExTRI2; PMID 14688355
- CCL11: ExTRI2, GEREDB (0 up, 5 down); PMID 14733929, 11884466
- PCNA: ExTRI2; PMID 19528263, 26351076, 12637327
- FGFR3: ExTRI2, TRRUST, DoRothEA_A (0 up, 3 down); PMID 16410555, 15073186
- OASL: ExTRI2, DoRothEA_A; PMID 33176874
- MIR221: ExTRI2, NTNU Curated (0 up, 2 down); PMID 20110463
- COL2A1: ExTRI2, NTNU Curated; PMID 12223098
- FOXM1: ExTRI2 (1 up, 2 down); PMID 30782607, 33116581
- CD9: ExTRI2; PMID 11798156
- CCNA2: ExTRI2; PMID 26617467
- GLA: ExTRI2 (0 up, 3 down); PMID 20016942
- MUC5AC (mucin 5AC, oligomeric mucus/gel-forming): ExTRI2 (3 up, 2 down); PMID 16159623, 27045723, 36738214
- PRKAR2A: ExTRI2; PMID 35508616
- TRIM21: ExTRI2 (0 up, 3 down); PMID 37639009
- COL1A2: ExTRI2, NTNU Curated, DoRothEA_A; PMID 11134049, 14512876
- NR1H4: ExTRI2, HTRI, TRRUST, DoRothEA_A (0 up, 5 down); PMID 19393742, 22558273, 31949131
- CCR7: ExTRI2 (0 up, 2 down); PMID 20190134, 28646573
- ULK1 (unc-51 like autophagy activating kinase 1): ExTRI2 (1 up, 4 down); PMID 28011640, 31498437
- BCL2L1: ExTRI2 (2 up, 1 down); PMID 9185513, 25438156, 10866494, 32883354, 17981761, 11369651, 33370709, 17880940 and 1 more
- PIAS1: ExTRI2 (1 up, 2 down); PMID 14670297, 7823961, 23472246, 31784083
- PRL: ExTRI2, GEREDB (0 up, 2 down); PMID 11416037
- FOXO1: ExTRI2 (0 up, 3 down); PMID 27080594, 23401241
- RUNX2: ExTRI2 (2 up, 6 down); PMID 31924749, 28407302, 27064880, 33180789, 31702021, 34978269, 15546140
- MMP9: ExTRI2, TRRUST, GEREDB, NTNU Curated, DoRothEA_A (2 up, 11 down); PMID 19965686, 15247301, 20190134, 21646723, 33556719, 21125645, 29147627, 12960156 and 4 more
- S100A4: ExTRI2; PMID 26351076
- PDX1: ExTRI2; PMID 24252128
- PDGFC: ExTRI2 (1 up, 1 down); PMID 16951379
- SLC26A3: ExTRI2, NTNU Curated (0 up, 2 down); PMID 19940027
- HSP90AA2P: NTNU Curated (0 up, 3 down); PMID 12940076, 17427945
- CCL26: ExTRI2 (0 up, 2 down); PMID 23607908, 26418908
- FCGRT: ExTRI2, HTRI, TRRUST, DoRothEA_A (0 up, 6 down); PMID 18566411
- GRIA1: ExTRI2; PMID 29540554
- CD209: ExTRI2; PMID 36943884
- EGR2: ExTRI2; PMID 33099163
- CD69: ExTRI2, GEREDB (2 up, 1 down); PMID 11306980, 31709529
- NLRP1: ExTRI2; PMID 21349431
- CSF2: ExTRI2; PMID 22837488
- HK2: ExTRI2 (0 up, 2 down); PMID 33031600, 35470850
- DKK1: ExTRI2 (0 up, 2 down); PMID 31027730
- NAA35: DoRothEA_A
- HSP90AA1: ExTRI2, TRRUST, DoRothEA_A (3 up, 6 down); PMID 12940076, 17427945, 10440232, 9880553, 28289734, 21079652
- HTT: ExTRI2; PMID 30103339
- CCL7 (C-C motif chemokine ligand 7): ExTRI2; PMID 17503042
- HTRA1: ExTRI2, NTNU Curated; PMID 24907345
- CYP3A4: ExTRI2 (1 up, 1 down); PMID 21466820, 12642464
- EGR1: ExTRI2 (1 up, 2 down); PMID 16951379, 21723864, 33759814
- MMP13: ExTRI2, TRRUST, SIGNOR, GEREDB, DoRothEA_A (5 up, 12 down); PMID 17179173, 17208315, 10645003, 24657155, 31977264, 25172660
- MAPK10: ExTRI2; PMID 25807892
- SP7 (Sp7 transcription factor): ExTRI2, GEREDB (0 up, 2 down); PMID 20063384
- CLEC1B: ExTRI2 (2 up, 1 down); PMID 35486473
- RAF1: ExTRI2 (1 up, 1 down); PMID 9668040
- GATA3: ExTRI2, DoRothEA_A; PMID 14657353
- PRKCE: ExTRI2, TRRUST, DoRothEA_A (1 up, 2 down); PMID 24825907
- NTRK2 (neurotrophic receptor tyrosine kinase 2): ExTRI2; PMID 22533963
- VDR: ExTRI2 (0 up, 2 down); PMID 26839680
- EPHB4: ExTRI2 (1 up, 1 down); PMID 27553867
- RETNLB: ExTRI2; PMID 14977926
- IL13: ExTRI2 (0 up, 2 down); PMID 25807359, 22210911
- CXCR4: ExTRI2; PMID 31123503
- AGFG2: DoRothEA_A
- SCGB3A1: ExTRI2, NTNU Curated (0 up, 2 down); PMID 16237061, 19135978
- RELA: ExTRI2 (1 up, 1 down); PMID 30335498, 26617467
- HCFC1: DoRothEA_A
- KLRK1: ExTRI2 (1 up, 2 down); PMID 36122437, 31212870, 17133483
- CHIA: ExTRI2; PMID 14977926
- SLC29A1 (solute carrier family 29 member 1 (Augustine blood group)): ExTRI2; PMID 12868960
- KIR2DL3: ExTRI2; PMID 31212870
- FGF18 (fibroblast growth factor 18): ExTRI2; PMID 15073186
- SOX9: ExTRI2 (1 up, 1 down); PMID 37663126
- ATG12: ExTRI2; PMID 21447043
- CHRNA7: ExTRI2; PMID 27228072
- CAT: ExTRI2, NTNU Curated; PMID 12940076
- IL1R1: ExTRI2, TRRUST, GEREDB, DoRothEA_A (1 up, 1 down); PMID 15972639, 19122651, 34796037
- SLC28A2: ExTRI2; PMID 12868960

Targets with no sign in the literature, given a positive sign by the database's default rules (219):
- ACAT1: ExTRI2, TRRUST; PMID 18000807, 11399774
- ACE2: ExTRI2; PMID 34445373
- ALDH1L1: ExTRI2; PMID 36782279
- AOX1: DoRothEA_A
- APOBEC3A: ExTRI2; PMID 35228900
- APOL4: DoRothEA_A
- ARG2: ExTRI2; PMID 27406916
- ATXN1: ExTRI2; PMID 24295829
- B2M: ExTRI2; PMID 23675777
- B3GAT3: DoRothEA_A
- BCL2L14: ExTRI2, NTNU Curated; PMID 16987558
- BCR: ExTRI2; PMID 20200400
- BMI1: ExTRI2; PMID 35908276
- C1QB: ExTRI2; PMID 21862594
- CCL18: ExTRI2; PMID 10671296
- CCND2: DoRothEA_A
- CCND3: DoRothEA_A
- CCNL2: ExTRI2; PMID 12637327
- CCPG1: ExTRI2; PMID 36769070
- CCR2: ExTRI2; PMID 34499622
- CCR5: DoRothEA_A
- CD163: ExTRI2; PMID 24725474
- CD68: ExTRI2; PMID 24725474
- CDC42: ExTRI2; PMID 19502801
- CDK19: ExTRI2; PMID 32752128
- CEBPB: ExTRI2; PMID 30755436, 9528783, 19353522
- CHKA: ExTRI2; PMID 12637327
- CLC: DoRothEA_A
- COL1A1: DoRothEA_A
- CSN2: ExTRI2, NTNU Curated; PMID 8830676, 9195960, 9231797, 10358045, 11694320
- CTSB: TRRUST, DoRothEA_A; PMID 11556541
- CTSL: TRRUST, DoRothEA_A; PMID 11556541
- CYP19A1: DoRothEA_A
- CYP2B6 (cytochrome P450 family 2 subfamily B member 6): ExTRI2; PMID 12642464
- E2F7: ExTRI2; PMID 29367763
- EBI3: ExTRI2; PMID 22306691
- EIF2AK1 (eukaryotic translation initiation factor 2 alpha kinase 1): DoRothEA_A
- EIF2AK3: DoRothEA_A
- ELF5: DoRothEA_A
- ELOVL7 (ELOVL fatty acid elongase 7): ExTRI2; PMID 37251958
- ESR2: DoRothEA_A
- FASN: ExTRI2; PMID 23407880
- FGB: ExTRI2; PMID 25692013
- FOSL1: ExTRI2; PMID 33759814
- GALNS: ExTRI2; PMID 21079652
- GBP5: ExTRI2; PMID 37168340
- GCK: ExTRI2, DoRothEA_A; PMID 37013729
- GPX1: ExTRI2; PMID 38092960
- GREB1: IntAct, DoRothEA_A; PMID 25303530
- GSDMD: ExTRI2; PMID 35836796
- HLA-DMA: DoRothEA_A
- HLA-DMB: DoRothEA_A
- HLA-DQA2: DoRothEA_A
- HLA-DRB1: DoRothEA_A
- HMGCS1: ExTRI2; PMID 35945406
- HOTAIR: ExTRI2; PMID 29740493
- HSPG2: GEREDB; PMID 9468523
- IFI44: ExTRI2; PMID 26061044
- IFIT5: ExTRI2; PMID 35908276
- IFNLR1 (interferon lambda receptor 1): ExTRI2, TRRUST, NTNU Curated, DoRothEA_A; PMID 20372826
- IGFBP3: DoRothEA_A
- IL17D: DoRothEA_A
- IRAK4: ExTRI2; PMID 36232937
- JUN (Jun proto-oncogene, AP-1 transcription factor subunit): ExTRI2, DoRothEA_A; PMID 26673664
- JUNB: DoRothEA_A
- KRTAP11-1: ExTRI2; PMID 35954286
- L1CAM: ExTRI2; PMID 35003395
- LPIN2: ExTRI2; PMID 37929625
- MALAT1: ExTRI2; PMID 29740493
- MAOA: ExTRI2; PMID 30021838, 23124025
- MAT2A: DoRothEA_A
- MET: TFactS, DoRothEA_A; PMID 17558387
- MIR185: ExTRI2; PMID 26282502
- MIR200C: ExTRI2; PMID 26282502
- MIR30A: ExTRI2; PMID 24858600
- MIR32: ExTRI2; PMID 30881496
- MIR34A: ExTRI2; PMID 27235866
- MLXIPL: ExTRI2; PMID 33404223
- NCR1: ExTRI2; PMID 31212870
- NFIA: ExTRI2; PMID 29367763
- NOTCH2: ExTRI2; PMID 33785336
- NOX4: ExTRI2, TRRUST; PMID 19834108
- NRP2: ExTRI2; PMID 35533267
- NUCLEOLIN (nucleolin multifunctional protein): GEREDB; PMID 20011528
- OXT: ExTRI2; PMID 19528263
- PARP1: ExTRI2; PMID 34642300, 37190289
- PARP14: DoRothEA_A
- PC: ExTRI2; PMID 36979390
- PFN2: ExTRI2; PMID 28546428
- PITX1: ExTRI2; PMID 21425961
- PKLR: ExTRI2; PMID 37013729, 37930015
- PLA2G7: ExTRI2; PMID 35662628
- PPP3CA: ExTRI2; PMID 28849002
- PRDM1 (PR/SET domain 1): ExTRI2; PMID 27849553
- PRKCD (protein kinase C delta): ExTRI2; PMID 29859868
- PROS1: DoRothEA_A
- PRPF19: ExTRI2; PMID 36541804
- PTGFR: TFactS, DoRothEA_A
- PTPN2: ExTRI2; PMID 35154122
- PTPRC: ExTRI2; PMID 24725474
- PTTG1IP: DoRothEA_A
- RBAK (RB associated KRAB zinc finger): DoRothEA_A
- REV3L: DoRothEA_A
- RHOA: ExTRI2, GEREDB; PMID 19502801
- RNASE1: ExTRI2; PMID 37189117
- RNF213: DoRothEA_A
- RNMT: TFactS
- S100P: ExTRI2; PMID 24681956
- SASH1: ExTRI2; PMID 31779701
- SAT1: ExTRI2; PMID 36963394
- SCGB1A1: TFactS
- SEMA4B: DoRothEA_A; PMID 22951020, 19122651
- SERPINA3: TFactS
- SERPINB6: ExTRI2; PMID 8636096
- SERPINF1: ExTRI2; PMID 36980858
- SIRPA: ExTRI2; PMID 34499622
- SIRT6: ExTRI2; PMID 30886604
- SLC2A2: DoRothEA_A
- SMARCA4: ExTRI2, TRRUST, DoRothEA_A; PMID 16195385
- SNCA: ExTRI2; PMID 30647851
- SOCS4 (suppressor of cytokine signaling 4): DoRothEA_A
- SOCS5: DoRothEA_A
- SOCS6: DoRothEA_A
- SOCS7: DoRothEA_A
- SORT1: ExTRI2; PMID 28742217
- SPIN2A: TFactS
- SREBF1: ExTRI2; PMID 23407880, 33404223
- SRF: ExTRI2; PMID 20685657
- ST14: ExTRI2; PMID 21295011
- TAP2: ExTRI2; PMID 17332298
- TDG: ExTRI2; PMID 37549641
- TFEB: ExTRI2; PMID 28424277
- TFF1: DoRothEA_A
- TH: DoRothEA_A
- TRIB3: ExTRI2; PMID 29061766
- TRPV1: ExTRI2; PMID 34465184
- VPS4B: ExTRI2; PMID 27063510
- WARS1: TFactS
- WTAP: ExTRI2; PMID 27430156
- ZFP1: DoRothEA_A
- ZFP30: DoRothEA_A
- ZNF107: DoRothEA_A
- ZNF112: DoRothEA_A
- ZNF114: DoRothEA_A
- ZNF12: DoRothEA_A
- ZNF124 (zinc finger protein 124): DoRothEA_A
- ZNF140: DoRothEA_A
- ZNF155: DoRothEA_A
- ZNF157: DoRothEA_A
- ZNF169: DoRothEA_A
- ZNF175: DoRothEA_A
- ZNF181: DoRothEA_A; PMID 19122651
- ZNF184: DoRothEA_A
- ZNF19: DoRothEA_A
- ZNF200: DoRothEA_A
- ZNF205: DoRothEA_A
- ZNF222: DoRothEA_A
- ZNF226: DoRothEA_A
- ZNF227 (zinc finger protein 227): DoRothEA_A
- ZNF23: DoRothEA_A
- ZNF230: DoRothEA_A; PMID 19122651
- ZNF235: DoRothEA_A
- ZNF25: DoRothEA_A
- ZNF251: DoRothEA_A
- ZNF254: DoRothEA_A
- ZNF267: DoRothEA_A
- ZNF268: DoRothEA_A
- ZNF273: DoRothEA_A
- ZNF282: DoRothEA_A
- ZNF302: DoRothEA_A; PMID 19122651
- ZNF311: DoRothEA_A
- ZNF331: DoRothEA_A
- ZNF333: DoRothEA_A
- ZNF337: DoRothEA_A
- ZNF33B (zinc finger protein 33B): DoRothEA_A
- ZNF343: DoRothEA_A
- ZNF354A: DoRothEA_A
- ZNF395: TFactS
- ZNF398: DoRothEA_A
- ZNF41: DoRothEA_A
- ZNF417: DoRothEA_A
- ZNF418: DoRothEA_A
- ZNF419 (zinc finger protein 419): DoRothEA_A
- ZNF425: DoRothEA_A
- ZNF460: DoRothEA_A
- ZNF490: DoRothEA_A
- ZNF510: DoRothEA_A
- ZNF519: DoRothEA_A
- ZNF529: DoRothEA_A
- ZNF546: DoRothEA_A
- ZNF550: DoRothEA_A
- ZNF567: DoRothEA_A
- ZNF585A: DoRothEA_A
- ZNF589: DoRothEA_A
- ZNF596: DoRothEA_A
- ZNF599: DoRothEA_A
- ZNF613 (zinc finger protein 613): DoRothEA_A
- ZNF619: DoRothEA_A
- ZNF630: DoRothEA_A
- ZNF669: DoRothEA_A
- ZNF670: DoRothEA_A
- ZNF680: DoRothEA_A
- ZNF689: DoRothEA_A
- ZNF713 (zinc finger protein 713): DoRothEA_A
- ZNF721 (zinc finger protein 721): DoRothEA_A
- ZNF746: DoRothEA_A
- ZNF764: DoRothEA_A
- ZNF777: DoRothEA_A
- ZNF778: DoRothEA_A
- ZNF782: DoRothEA_A
- ZNF786: DoRothEA_A
- ZNF79: DoRothEA_A; PMID 19122651
- ZNF8: DoRothEA_A
- ZNF81 (zinc finger protein 81): DoRothEA_A
- ZNF84 (zinc finger protein 84): DoRothEA_A
- ZNF860: DoRothEA_A
- ZNF875: DoRothEA_A
- ZNF878: DoRothEA_A
- ZNF879: DoRothEA_A

Regulator: STAT1 (signal transducer and activator of transcription 1)
